Reaction: AH2 (MNXM1102421) + pyruvate (MNXM23) = (R)-lactate (MNXM1371362) + A (MNXM35)
Not balanced or not checked.

The same reaction in each source database:
- ModelSEED: D-Lactate + A = Pyruvate + AH2

Names: (R)-2-hydroxy-acid:acceptor 2-oxidoreductase; (R)-2-Hydroxy-acid:(acceptor) 2-oxidoreductase; R00297; D-lactate dehydrogenase (acceptor)
EC numbers: 1.1.99.6 (D-lactate dehydrogenase (acceptor))
Source identifiers: ModelSEED rxn05804
MetaNetX MNXR189387
